Pathway figure: NO/cGMP pathway in cardiomyocytes
Paper: Nebivolol combined with tetrahydrobiopterin affects diastolic function in spontaneously hypertensive rats via the nitric oxide/cyclic guanosine monophosphate signalling pathway. Xiaoli Guan, et al. BMC Pharmacol Toxicol. 2020;21:84. PMC7709331, F7
Possible Mus musculus genes, matched automatically to the figure's text: gs, Gs, Pln, Ryr2

Caption: NO/cGMP pathway in cardiomyocytes. NO in the body is produced from L-arginine as a raw material, which is transported into the cell via the cell membrane arginine transporter, and is produced under the action of NOS. The production of NO then activates soluble guanylate cyclase and catalyses the formation of cGMP. The formed cGMP activates PKG. Phosphodiesterase 5 is responsible for the decomposition of cGMP produced by soluble guanylate cyclase, while Phosphodiesterase 9 is responsible for the decomposition of cGMP produced by pGC. The drug stimulates the production of a second messenger cAMP via a Gs-coupled β-adrenergic receptor. cAMP activates PKA, and PKA thenactivates K + channels also increases hyperpolarization, thus indirectly preventing extracellular Ca2 + influx and promoting vasodilation. Abbreviations: cGMP:Cyclic guanosine monophosphate; eNOS: Endothelial nitric oxide synthase; NOS: Nitric oxide synthase; PKA: cAMP-dependent protein kinase; PKG: cGMP-dependent protein kinase; 5’GMP:Guanosine 5′-monophosphate; SERCA2a: Sarco/endoplasmic reticulum Ca2 + −ATPase, SR: Sarco/endoplasmicreticulum, RyR2: Ryanodine receptor 2
